KN 62
organism not stated, Comparative Toxicogenomics Database, MeSH C063302

KN 62 results in decreased activity of protein:
- PRKCA (PMID 17222050)

Interactions in context:
- KN 62 binds to and results in decreased activity of P2RX7 protein (PMID 21320518)
